# S+UBA52
Organism: Homo sapiens
Identifier: complex of P59594_P62987

Regulation collected from pathway and interaction resources:
1. ADRM1+PSMA1+PSMA2+PSMA3+PSMA4+PSMA5+PSMA6+PSMA7+PSMB1+PSMB2+PSMB3+PSMB4+PSMB5+PSMB6+PSMB7+PSMC1+PSMC2+PSMC3+PSMC4+PSMC5+PSMC6+PSMD1+PSMD11+PSMD12+PSMD13+PSMD14+PSMD2+PSMD3+PSMD4+PSMD6+PSMD7+PSMD8+SEM1 complex inhibits S+UBA52 [SIGNOR; PMID 15571818]